Arachidonyl-CoA (cpd01519) in ModelSEED biochemistry

formula C41H62N7O17P3S, charge -4, mass 1050.0; SMILES CCCCC/C=C\C/C=C\C/C=C\C/C=C\CCCC(=O)SCCNC(=O)CCNC(=O)[C@H](O)C(C)(C)COP(=O)([O-])OP(=O)([O-])OC[C@H]1O[C@@H](n2cnc3c(N)ncnc32)[C@H](O)[C@@H]1OP(=O)([O-])[O-]; InChIKey JDEPVTUUCBFJIW-YQVDHACTSA-J

Synonyms: (5Z,8Z,11Z,14Z)-5,8,11,14-eicosatetraenoyl-CoA(4-); (5Z,8Z,11Z,14Z)-Icosatetraenoyl-CoA; (5Z,8Z,11Z,14Z)-eicosatetraenoyl-CoA; (5Z,8Z,11Z,14Z)-icosatetraenoyl-CoA; 3'-phosphonatoadenosine 5'-{3-[(3R)-3-hydroxy-4-({3-[(2-{[(5Z,8Z,11Z,14Z)-icosa-5,8,11,14-tetraenoyl]sulfanyl}ethyl)amino]-3-oxopropyl}amino)-2,2-dimethyl-4-oxobutyl] diphosphate}; Arachidonoyl-CoA; C20:4-CoA(4-); S-[(5Z,8Z,11Z,14Z)-icosa-5,8,11,14-tetraenoyl]-coenzyme A(4-)

KEGG C02249; MetaCyc ARACHIDONYL-COA; ChEBI 57368; BiGG arachdcoa

Formed in:
- ATP + CoA + Arachidonate <=> PPi + AMP + Arachidonyl-CoA (rxn01168, EC 6.2.1.15)
- Arachidonyl-CoA [inside] <=> Arachidonyl-CoA [outside] (rxn32964)
- O2 + 2 H+ + 8,11,14-Icosatrienoyl-CoA + 2 FERROCYTOCHROME-B5 <=> 2 H2O + Arachidonyl-CoA + 2 FERRICYTOCHROME-B5 (rxn47041, EC 1.14.19.44)
- O2 + 2 H+ + 8,11,14-Icosatrienoyl-CoA + Donor-H2 <=> 2 H2O + Arachidonyl-CoA + Sulfur-Acceptors (rxn50561)
- O2 + 2 H+ + 8,11,14-Icosatrienoyl-CoA + 2 Fe(II)-[cytochrome b5] <=> 2 H2O + Arachidonyl-CoA + 2 Fe(III)-[cytochrome b5] (rxn52281)
Consumed in:
- Arachidonyl-CoA + CDP-acylglycerol <=> CoA + CDP-diacylglycerol (rxn06042, EC 2.3.1.70)
- H2O + Arachidonyl-CoA => CoA + H+ + Arachidonate (rxn11718, EC 3.1.2.2)
- H+ + Malonyl-CoA + Arachidonyl-CoA <=> CoA + CO2 + (7Z,10Z,13Z,16Z)-3-oxodocosa-7,10,13,16-tetraenoyl-CoA (rxn45443)
- Arachidonyl-CoA + 1-16:0-2-lysophosphatidylinositol <=> CoA + 1-hexadecanoyl-2-(5Z,8Z,11Z,14Z-eicosatetraenoyl)-sn-glycero-3-phospho-D-myo-inositol (rxn50433)
- Arachidonyl-CoA + 1-Palmitoylglycerol 3-phosphate <=> CoA + 1-hexadecanoyl-2-(5Z,8Z,11Z,14Z-eicosatetraenoyl)-sn-glycero-3-phosphate (rxn50443)
- Arachidonyl-CoA + 1-Palmitoylglycerophosphocholine <=> CoA + 1-hexadecanoyl-2-(5Z,8Z,11Z,14Z-eicosatetraenoyl)-sn-glycero-3-phosphocholine (rxn50454)
- Arachidonyl-CoA + 1-16:0-lysoPE <=> CoA + 1-hexadecanoyl-2-(5Z,8Z,11Z,14Z-eicosatetraenoyl)-sn-glycero-3-phosphoethanolamine (rxn50459)
- Arachidonyl-CoA + 1-18:0-2-lysophosphatidylinositol <=> CoA + 1-octadecanoyl-2-(5Z,8Z,11Z,14Z-eicosatetraenoyl)-sn-glycero-3-phospho-(1D-myo-inositol) (rxn50550)
- O2 + 2 H+ + Arachidonyl-CoA + 2 Fe(II)-[cytochrome b5] <=> 2 H2O + (5Z,8Z,11Z,14Z,17Z)-Icosapentaenoyl-CoA + 2 Fe(III)-[cytochrome b5] (rxn50558)
- Arachidonyl-CoA + 1-Acylglycerophosphoinositol <=> CoA + a 1-acyl-2-(5Z,8Z,11Z,14Z-eicosatetraenoyl)-sn-glycero-3-phospho-(1D-myo-inositol) (rxn50591)
- Arachidonyl-CoA + 1-(9Z-octadecenoyl)-sn-glycero-3-phospho-L-serine <=> CoA + 1-(9Z-octadecenoyl)-2-(5Z,8Z,11Z,14Z-eicosatetraenoyl)-sn-glycero-3-phospho-L-serine (rxn50641)
- Arachidonyl-CoA + 1-Oleoylglycerophosphocholine <=> CoA + 1-(9Z)-octadecenoyl-2-(5Z,8Z,11Z,14Z)-icosatetraenoyl-sn-glycero-3-phosphocholine (rxn50645)
- 1-Acyl-sn-glycerol 3-phosphate + Arachidonyl-CoA <=> CoA + a 1-acyl-2-(5Z,8Z,11Z,14Z)-eicosatetraenoyl-sn-glycero-3-phosphate (rxn50654)
- 1-Acyl-sn-glycerol 3-phosphate + Arachidonyl-CoA <=> CoA + 1-(9Z)-octadecenoyl-2-(5Z,8Z,11Z,14Z)-eicosatetraenoyl-sn-glycero-3-phosphate (rxn50655)
- Glycerol-3-phosphate + Arachidonyl-CoA <=> CoA + 1-(5Z,8Z,11Z,14Z-eicosatetraenoyl)-sn-glycero-3-phosphate (rxn50658)
- Arachidonyl-CoA + 1-18:0-lysoPC <=> CoA + 1-octadecanoyl-2-(5Z,8Z,11Z,14Z-eicosatetraenoyl)-sn-glycero-3-phosphocholine (rxn50660)
- Arachidonyl-CoA + 1-dodecanoyl-sn-glycero-3-phosphocholine <=> CoA + 1-dodecanoyl-2-(5Z,8Z,11Z,14Z)-eicosatetraenoyl-sn-glycero-3-phosphocholine (rxn50661)
- Arachidonyl-CoA + 1-eicosanoyl-sn-glycero-3-phosphocholine <=> CoA + 1-eicosanoyl-2-(5Z,8Z,11Z,14Z)-eicosatetraenoyl-sn-glycero-3-phosphocholine (rxn50662)
- Arachidonyl-CoA + 1-(9Z-octadecenoyl)-sn-glycero-3-phosphoethanolamine <=> CoA + 1-(9Z)-octadecenoyl-2-(5Z,8Z,11Z,14Z)-eicosatetraenoyl-sn-glycero-3-phosphoethanolamine (rxn50664)
- Arachidonyl-CoA + 1-hexadecanoyl-sn-glycero-3-phospho-L-serine <=> CoA + 1-hexadecanoyl-2-(5Z,8Z,11Z,14Z-eicosatetraenoyl)-sn-glycero-3-phospho-L-serine (rxn50674)
- Arachidonyl-CoA + a 1-acyl-sn-glycero-3-phosphocholine <=> CoA + 1-acyl-2-(5Z,8Z,11Z,14Z-eicosatetraenoyl)-sn-glycero-3-phosphocholine (rxn50675)
- Arachidonyl-CoA + a 1-acyl-sn-glycero-3-phospho-L-serine <=> CoA + 1-acyl-2-(5Z,8Z,11Z,14Z-eicosatetraenoyl)-sn-glycero-3-phospho-L-serine (rxn50678)
- Arachidonyl-CoA + a 1-acyl-sn-glycero-3-phosphoethanolamine <=> CoA + 1-acyl-2-(5Z,8Z,11Z,14Z)-eicosatetraenoyl-sn-glycero-3-phosphoethanolamine (rxn50679)
- Arachidonyl-CoA + 1-Alkenylglycerophosphoethanolamine <=> CoA + 1-O-(1Z)-alkenyl-2-(5Z,8Z,11Z,14Z)-eicosatetraenoyl-sn-glycero-3-phosphoethanolamine (rxn50692)
- Arachidonyl-CoA + 1-Alkyl-sn-glycero-3-phosphocholine <=> CoA + 1-Alkyl-2-arachidonyl-sn-glycero-3-phosphocholine (rxn50709)
- Arachidonyl-CoA + 1-O-octadecyl-sn-glycero-3-phosphocholine <=> CoA + 1-O-octadecyl-2-(5Z,8Z,11Z,14Z)-eicosatetraenoyl-sn-glycero-3-phosphocholine (rxn50717)
- Arachidonyl-CoA + 1-acyl-sn-glycero-3-phosphoglycerol (n-C18:0) <=> CoA + 1-octadecanoyl-2-(5Z,8Z,11Z,14Z-eicosatetraenoyl)-sn-glycero-3-phospho-(1'-sn-glycerol) (rxn50724)
- Arachidonyl-CoA + 1-O-hexadecyl-sn-glycero-3-phosphocholine <=> CoA + 1-O-hexadecyl-2-(5Z,8Z,11Z,14Z)-eicosatetraenoyl-sn-glycero-3-phosphocholine (rxn50726)
- Arachidonyl-CoA + 2-mono-C18:1 <=> CoA + 1-(5Z,8Z,11Z,14Z)-eicosatetraenoyl-2-(9Z)-octadecenoyl-sn-glycerol (rxn50757)
- Arachidonyl-CoA + 1'-[1,2-diacyl-sn-glycero-3-phospho],3'-[1-acyl-sn-glycero-3-phospho]-glycerol <=> CoA + 1'-[1,2-diacyl-sn-glycero-3-phospho],3'-[1-acyl,2-(5Z,8Z,11Z,14Z)-eicosatetraenoyl-sn-glycero-3-phospho]-glycerol (rxn50843)
- Arachidonyl-CoA + 1',3'-bis-[1-acyl-sn-glycero-3-phospho]-glycerol <=> CoA + 1'-[1-acyl-2-(5Z,8Z,11Z,14Z)-eicosatetraenoyl-sn-glycero-3-phospho],3'-[1-acyl,2-hydroxy-sn-glycero-3-phospho]-glycerol (rxn50844)
- Arachidonyl-CoA + 1-(9Z-octadecenoyl)-sn-glycero-3-phospho-(1D-myo-inositol) <=> CoA + 1-(9Z-octadecenoyl)-2-(5Z,8Z,11Z,14Z-eicosatetraenoyl)-sn-glycero-3-phospho-1D-myo-inositol (rxn51506)
- Arachidonyl-CoA + 1-heptadecanoyl-sn-glycero-3-phosphate <=> CoA + 1-heptadecanoyl-2-(5Z,8Z,11Z,14Z)-eicosatetraenoyl-sn-glycero-3-phosphate (rxn51507)
- Arachidonyl-CoA + 1-octadecanoyl-sn-glycerol 3-phosphate <=> CoA + 1-octadecanoyl-2-(5Z,8Z,11Z,14Z-eicosatetraenoyl)-sn-glycero-3-phosphate (rxn51565)
- Cholesterol + Arachidonyl-CoA <=> CoA + cholesteryl (5Z,8Z,11Z,14Z)-eicosatetraenoate (rxn51610)
- Arachidonyl-CoA + 1-O-(9Z-octadecenyl)-sn-glycero-3-phosphate <=> CoA + 1-O-(9Z-octadecenyl)-2-(5Z,8Z,11Z,14Z-eicosatetraenoyl)-sn-glycero-3-phosphate (rxn52077)
- Glycine + Arachidonyl-CoA <=> CoA + H+ + N-(5Z,8Z,11Z,14Z)-eicosatetraenoyl-glycine (rxn53134)
- Serotonin + Arachidonyl-CoA <=> CoA + H+ + N-[(5Z,8Z,11Z,14Z)-eicosatetraenoyl]-serotonin (rxn53142)
- Arachidonyl-CoA + L-cysteinyl-[protein] <=> CoA + S-(5Z,8Z,11Z,14Z-eicosatetraenoyl)-L-cysteinyl-[protein] (rxn54724)
- Arachidonyl-CoA + 1-(10Z-heptadecenoyl)-sn-glycero-3-phosphoethanolamine <=> CoA + 1-(10Z-heptadecenoyl)-2-(5Z,8Z,11Z,14Z-eicosatetraenoyl)-sn-glycero-3-phosphoethanolamine (rxn55629)
- H2O + Arachidonyl-CoA => Adenosine 3-5-bisphosphate + 2 H+ + S-(5Z,8Z,11Z,14Z-eicosatetraenoyl)-4'-phosphopantetheine (rxn55894)
- Carnitine + Arachidonyl-CoA <=> CoA + O-arachidonyl-L-carnitine (rxn57384)
- Arachidonyl-CoA + ACYL-SN-GLYCEROL-3P <=> CoA + a 1-acyl-2-(5Z,8Z,11Z,14Z)-eicosatetraenoyl-sn-glycero-3-phosphate (rxn59713)